demethylmenaquinol-8 biosynthesis I

Organisms with evidence: Escherichia coli str. K-12 substr. MG1655
Source: MetaCyc

Steps:
1. all-trans-octaprenyl diphosphate + 1,4-dihydroxy-2-naphthoate + H+ => demethylmenaquinol-8 + diphosphate + CO2 (EC 2.5.1.74; DMK-RXN)
   enzyme: 1,4-dihydroxy-2-naphthoate octaprenyltransferase [Escherichia coli], encoded by menA (b3930); cofactors: Mg2+; located in inner membrane (sensu Gram-negative Bacteria)

Genes (1): menA

Identifier: PWY-5852
Synonyms: demethylmenaquinone-8 biosynthesis I
Pathway class: Demethylmenaquinol-8 Biosynthesis
Part of: superpathway of chorismate metabolism; superpathway of menaquinol-8 biosynthesis I; superpathway of demethylmenaquinol-8 biosynthesis I
Linked pathways: 1,4-dihydroxy-2-naphthoate -> 2-carboxy-1,4-naphthoquinol biosynthesis; all-trans-octaprenyl diphosphate -> octaprenyl diphosphate biosynthesis; demethylmenaquinol-8 -> menaquinol-8 biosynthesis
Expected taxonomic range: Bacteria
